Caption: The proposed mechanism for podocyte permeability through insulin- and HG-dependent activation of the PKGIα/VASP signalling pathway in cultured rat podocytes.
Paper: The PKGIα/VASP pathway is involved in insulin- and high glucose-dependent regulation of albumin permeability in cultured rat podocytes. Patrycja Rachubik, et al. J Biochem. 2020 Dec;168(6):575-588. PMC7763511, F10
Pathway figure: Proposed mechanism for podocyte permeability through insulin- and HG-dependent activation of the PKGIA/VASP signalling pathway in cultured rat podocytes
